ECM19 (SGD:S000004382)
Organism: Saccharomyces cerevisiae S288C
Type: Gene Ontology causal activity model

Annotated activities:
- ECM19 has mRNA binding; input CTA1; input TSA2; part of cell redox homeostasis [direct assay, genetic interaction: PMID 41269904]
- ECM19 acts causally upstream of or within mitochondrial fission [genetic interaction: PMID 41269904]
Other statements:
- ECM19 (active in mitochondrion) [direct assay: PMID 41269904]
- ECM19 (located in mitochondrion) [high throughput direct assay: PMID 16823961]